Organism: Homo sapiens
Source: UniProt family, family

Members (16):
1. KCNJ1, KCNJ10, KCNJ11, KCNJ12, KCNJ13, KCNJ14, KCNJ15, KCNJ16, KCNJ18, KCNJ2, KCNJ3, KCNJ4, KCNJ5, KCNJ6, KCNJ8, KCNJ9

Category: Inward rectifier-type potassium channel (TC 1.A.2.1)